Reaction: 1,2-Diacyl-sn-glycerol (1-(9Z)-octadecenoyl,2-(11Z)-octadecenoyl, 18:1(9Z)/18:1(11Z)) + H2O = 1-monoacylglycerol (18:1(9Z)) + octadecenoate
Not balanced or not checked.

The same reaction in each source database:
- ModelSEED: H2O + 1,2-Diacyl-sn-glycerol (1-(9Z)-octadecenoyl,2-(11Z)-octadecenoyl, 18:1(9Z)/18:1(11Z)) = H+ + octadecenoate + 1-monoacylglycerol (18:1(9Z))

Names: 1,2-diacyl-sn-glycerol acylhydrolase (18:1(9Z)/18:1(11Z)); R_DAGAH1819Z18111Z

Source identifiers: ModelSEED rxn34874
MetaNetX MNXR180750
